Peptidoglycan recycling in Escherichia coli O127:H6 (strain E2348/69 / EPEC)

Class: Cell wall biogenesis

Member: Anhydro-N-acetylmuramic acid kinase, gene anmK (E2348C_1727), UniProt B7URY1, EC 2.7.1.170
  1,6-anhydro-N-acetyl-beta-muramate + ATP + H2O = N-acetyl-D-muramate 6-phosphate + ADP + H(+) [RHEA:24952]
  Function: Catalyzes the specific phosphorylation of 1,6-anhydro-N-acetylmuramic acid (anhMurNAc) with the simultaneous cleavage of the 1,6-anhydro ring, generating MurNAc-6-P. Is required for the utilization of anhMurNAc either imported from the medium or derived from its own cell wall murein, and thus plays a role in cell wall recycling.
  Evidence for the pathway: by sequence model
Member: N-acetylmuramic acid 6-phosphate etherase, gene murQ (E2348C_2613), UniProt B7UGC8, EC 4.2.1.126
  N-acetyl-D-muramate 6-phosphate + H2O = N-acetyl-D-glucosamine 6-phosphate + (R)-lactate [RHEA:26410]
  Evidence for the pathway: by sequence model
Member: N-acetyl-D-glucosamine kinase, gene nagK (E2348C_1211), UniProt B7UPY3, EC 2.7.1.59
  N-acetyl-D-glucosamine + ATP = N-acetyl-D-glucosamine 6-phosphate + ADP + H(+) [RHEA:17417]
  Evidence for the pathway: by sequence model
Member: Beta-hexosaminidase, gene nagZ (E2348C_1199), UniProt B7UPC3, EC 3.2.1.52
  Hydrolysis of terminal non-reducing N-acetyl-D-hexosamine residues in N-acetyl-beta-D-hexosaminides.
  Location: Cytoplasm
  Evidence for the pathway: by sequence model
